Reaction: H2O + 2,5-Diamino-6-hydroxy-4-(5'-phosphoribosylamino)-pyrimidine <-> NH3 + 5-Amino-6-(5'-phosphoribosylamino)uracil (SABIO-RK)

Escherichia coli: diaminohydroxyphosphoribosylaminopyrimidine deaminase (EC 3.5.4.26), ribD (P25539). Source: Kinetic and mechanistic analysis of the Escherichia coli ribD-encoded bifunctional deaminase-reductase involved in riboflavin biosynthesis (PMID 18500821).
  - H2O + 2,5-Diamino-6-hydroxy-4-(5'-phosphoribosylamino)-pyrimidine => NH3 + 5-Amino-6-(5'-phosphoribosylamino)uracil; cofactor Zn2+; rate law Michaelis-Menten; recombinant; pH 7.5, 25 °C; concentration(unknown compound) 3e-07 M, kcat 6.167 ± 0.5 s^-1, Km(2,5-Diamino-6-hydroxy-4-(5'-phosphoribosylamino)-pyrimidine) 0.0013 ± 0.0002 M, concentration(2,5-Diamino-6-hydroxy-4-(5'-phosphoribosylamino)-pyrimidine) 0 to 0.003 M